COQ1, trans-hexaprenyltranstransferase (Saccharomyces cerevisiae S288c)
============================================================

Lipid-related gene in the LIPID MAPS Proteome Database (LMP007420). Gene ID 852288. UniProt P18900.

Synonyms: -
EC Number: 2.5.1.-
Cofactor: Name=Mg(2+); Xref=ChEBI:CHEBI:18420; Evidence={ECO:0000250}; Note=Binds 3 Mg(2+) ions per subunit. {ECO:0000250};
Cofactor: Name=Mg(2+); Xref=ChEBI:CHEBI:18420; Evidence= ; Note=Binds 3 Mg(2+) ions per subunit. ;
Function: Assembly of polyisoprenoid side chains. The polyprenyl synthase of coenzyme Q biosynthesis catalyzes the formation from isopentenyl diphosphate of all trans-polyprenyl pyrophosphates generally ranging in length of between 6 and 10 isoprene units depending on the species.
Pathway: Cofactor biosynthesis; ubiquinone biosynthesis.
Similarity: Belongs to the FPP/GGPP synthase family
Similarity: Belongs to the FPP/GGPP synthase family. {ECO:0000305}.
Subcellular Location: Mitochondrion inner membrane; Peripheral membrane protein; Matrix side.
KEGG pathways: Biosynthesis of secondary metabolites; Terpenoid backbone biosynthesis
BioCyc pathways: hexaprenyl diphosphate biosynthesis; Y-1hexaprenyl diphosphate biosynthesis
GO function: metal ion binding (IEA); trans-hexaprenyltranstransferase activity (IMP)
GO process: isoprenoid biosynthetic process (IEA); ubiquinone biosynthetic process (IMP)
GO component: mitochondrial inner membrane (IEA); mitochondrion (IMP)
Domains: Isoprenoid synthase domain; Polyprenyl synthetase; Polyprenyl synthetase-related